Wnt signaling pathway and its regulation by ubiquitination The canonical Wnt signaling pathway is triggered by Wnt ligand binding to the complex of its receptor, Frizzled, and co-receptors LRP5/6
Ubiquitin Ligases Involved in the Regulation of Wnt, TGF-β, and Notch Signaling Pathways and Their Roles in Mouse Development and Homeostasis. Nikol Baloghova, et al. Genes (Basel). 2019 Oct;10(10):815. PMC6826584, F3

The Wnt signaling pathway and its regulation by ubiquitination The canonical Wnt signaling pathway is triggered by Wnt ligand binding to the complex of its receptor, Frizzled, and co-receptors LRP5/6. The activated receptor associates with the Dishevelled (DVL) protein and inhibits the β-catenin destruction complex. The stabilized β-catenin translocates and accumulates in the nucleus, where it activates the Wnt-dependent transcriptional program. For details see the text.

Text mining of the figure suggests these Homo sapiens genes: LGR4, LGR5, LRP5, ZNRF3, RNF43, APC, CTNNB1, SIAH1, SIAH2, KLHL12, SMURF2, SMURF1, NEDD4L, RNF146, SKP1, CCND1, FGF18, MYC, ITCH
